Organism: Limnospira platensis (Arthrospira platensis)

Sub-pathway: L-valine from pyruvate
Step 1 of 4: Acetolactate synthase, gene ilvY, UniProt P27868, EC 2.2.1.6
  2 pyruvate + H(+) = (2S)-2-acetolactate + CO2 [RHEA:25249]
  Cofactors: Mg(2+), thiamine diphosphate

Pathway: L-valine biosynthesis (amino-acid biosynthesis) in Limnospira platensis (Arthrospira platensis).
